CcpA regulon
Pediococcus pentosaceus ATCC 25745, RegPrecise 3

Biological process: Carbon catabolism
Effector: HPr, phosphocarrier protein; Fructose-1,6-bisphosphate
Regulator family: LacI
Regulator locus tag: PEPE_1250
Regulog: CcpA - Lactobacillaceae
Regulator type: Transcription factor
Size: 83 genes in 42 operons
Method: comparative genomics reconstruction; positions are relative to the first gene's start codon

Regulated operons:
- xynT-xylR-xylA-xylB. Sites: TTGTAAGCGAATACAC at -150 (score 4.2); ATGTCAACGCTTTTAT at -129 (score 4.4); TTGAAAACGCTTTACA at -107 (score 4.7). Genes: xynT (PEPE_0185): Na+/xyloside symporter; xylR (PEPE_0186): Xylose repressor XylR, ROK family; xylA (PEPE_0187): Xylose isomerase (EC 5.3.1.5); xylB (PEPE_0188): Xylulose kinase (EC 2.7.1.17).
- guaA. Site: TTGATAGCCTTTTCAT at -103 (score 4.3). Genes: guaA (PEPE_0412): GMP synthase (EC 6.3.5.2).
- rbsK-rbsD-rbsU. Site: ATTAAAACGTTTTCAT at -65 (score 4.9). Genes: rbsK (PEPE_1699): Ribokinase (EC 2.7.1.15); rbsD (PEPE_1698): Ribose ABC transport system, high affinity permease RbsD (TC 3.A.1.2.1); rbsU (PEPE_1697): Ribose uptake protein RbsU (TC 2.A.7.5).
- rbsR. Site: ATATAAGCGTTTAATT at -140 (score 4.2). Genes: rbsR (PEPE_1700): Ribose operon transcriptional regulator, LacI family.
- glpK-glpD-glpF. Sites: TTAAAAACGATTTATA at -84 (score 4.2); TAGAAAGCGCTTTCTT at -51 (score 5). Genes: glpK (PEPE_1623): Glycerol kinase (EC 2.7.1.30); glpD (PEPE_1624): Alpha-glycerophosphate oxidase (EC 1.1.3.21); glpF (PEPE_1625): Glycerol uptake facilitator protein.
- spxB. Site: ACGAAAACGTTTTCAA at -38 (score 4.6). Genes: spxB (PEPE_1252): Pyruvate oxidase (EC 1.2.3.3).
- fbp. Site: TTGTAAGCGGTTTTAT at -75 (score 4.9). Genes: fbp (PEPE_0144): Fructose-1,6-bisphosphatase, Bacillus type (EC 3.1.3.11).
- lrgA-lrgB. Site: GTGAAAGCGCTAACAT at -88 (score 4.8). Genes: lrgA (PEPE_0697): Antiholin-like protein LrgA; lrgB (PEPE_0698): LrgA-associated membrane protein LrgB.
- pmi. Site: ATGAAAGGGGTTTTAT at -21 (score 4.3). Genes: pmi (PEPE_1334): Mannose-6-phosphate isomerase (EC 5.3.1.8).
- treP. Sites: TTAGAAACGCTTACAT at -199 (score 4.6); TAGCAAGCGCTTACAA at -56 (score 4.7). Genes: treP (PEPE_1804): Trehalose-specific PTS system, EIIABC component (EC 2.7.1.69).
- treR-treA. Sites: TTGTAAGCGCTTGCTA at -177 (score 4.7); ATGTAAGCGTTTCTAA at -34 (score 4.6). Genes: treR (PEPE_1805): Trehalose utilization transcriptional regulator TreR, GntR family; treA (PEPE_1806): Trehalose-6-phosphate hydrolase (EC 3.2.1.93).
- manL-manM-manN-manO. Site: TTGAAAGCGTTTTTTG at -146 (score 4.5). Genes: manL (PEPE_1518): Mannose-specific PTS system, IIAB component (EC 2.7.1.69); manM (PEPE_1517): Mannose-specific PTS system, IIC component (EC 2.7.1.69); manN (PEPE_1516): Mannose-specific PTS system, IID component (EC 2.7.1.69); manO (PEPE_1515): Predicted regulator of the mannose operon, ManO.
- ycbB. Sites: TAGCAAGCGCTTTCAC at -231 (score 4.3); TTTAAAACGTTTTCAT at -167 (score 4.9). Genes: ycbB (PEPE_1632): Signal transduction response regulator.
- bglA. Site: ATGAAAAGGCTTTCTA at -51 (score 4.5). Genes: bglA (PEPE_0106): 6-phospho-beta-glucosidase (EC 3.2.1.86).
- rafR. Site: TTGTATCCGTTTTCAT at -204 (score 4.7). Genes: rafR (PEPE_0511): Raffinose utilization transcriptional regulator RafR, AraC family.
- malT-mapA-pgmB. Site: ATGAAAGCGCTTCATA at -39 (score 4.4). Genes: malT (PEPE_0968): Predicted maltose/maltodextrin permease; mapA (PEPE_0967): Maltose phosphorylase (EC 2.4.1.8) / Trehalose phosphorylase (EC 2.4.1.64); pgmB (PEPE_0966): Beta-phosphoglucomutase (EC 5.4.2.6).
- lhv_0924. Site: TTGAATTCGCTTTCAT at -141 (score 4.7). Genes: lhv_0924 (PEPE_1777): Predicted transcriptional regulator, GntR family.
- pfk-pyk. Site: AATAAAGCACTTACAT at -116 (score 4). Genes: pfk (PEPE_1093): 6-phosphofructokinase (EC 2.7.1.11); pyk (PEPE_1092): Pyruvate kinase (EC 2.7.1.40).
- dhaT. Sites: ATAAAAACGTTTAACT at -104 (score 4.1); TTGTAAACGGATACAT at -71 (score 4.7); AAGAAGGCGTTTAAAA at -15 (score 4). Genes: dhaT (PEPE_0276): 1,3-propanediol dehydrogenase (EC 1.1.1.202).
- adhX. Site: TTGCAAACGCTTTCTT at -75 (score 4.8). Genes: adhX (PEPE_0182): Zn conatining alcohol dehydrogenase.
- gabD. Site: ATGAAAGCGTATTCTT at -55 (score 4.8). Genes: gabD (PEPE_1821): Succinate-semialdehyde dehydrogenase [NAD] (EC 1.2.1.24); Succinate-semialdehyde dehydrogenase [NADP+] (EC 1.2.1.16).
- pepQ. Site: ATGAATACGTTATCAA at -109 (score 4.6). Genes: pepQ (PEPE_1251): Xaa-Pro dipeptidase (EC 3.4.13.9).
- ptsH-ptsI. Site: ATGTAAGGGCTTGCTT at -127 (score 4). Genes: ptsH (PEPE_0609): Phosphotransferase system, HPr-related protein; ptsI (PEPE_0610): Phosphoenolpyruvate-protein kinase, PTS system component (EC 2.7.3.9).
- scrB-scrR-agl4. Sites: ATGCAAGCGCTTTACA at -213 (score 4.3); GTGTAAGCGGTTTTAT at -59 (score 4.6). Genes: scrB (PEPE_0519): Sucrose-6-phosphate hydrolase (EC 3.2.1.26); scrR (PEPE_0520): Sucrose operon repressor ScrR, LacI family; agl4 (PEPE_0521): Oligo-1,6-glucosidase (EC 3.2.1.10).
- yghZ. Site: ATGAAAGCGGTATCTT at -45 (score 4.7). Genes: yghZ (PEPE_0112): Predicted oxidoreductase, aryl-alcohol dehydrogenase related.
- pts20B-pts20A-bglA. Site: TCGTAAGCGGTTTCAT at -58 (score 4.5). Genes: pts20B (PEPE_0281): PTS system, cellobiose-specific IIB component (EC 2.7.1.69); pts20A (PEPE_0282): PTS system, cellobiose-specific IIA component (EC 2.7.1.69); bglA (PEPE_0283): 6-phospho-beta-glucosidase (EC 3.2.1.86).
- gntP. Site: AAGAAAGCGGTTACTT at -35 (score 4.7). Genes: gntP (PEPE_1360): H+/gluconate symporter related permease.
- scrA. Sites: ATAAAACCGCTTACAC at -212 (score 4.3); ATGTCAGCGTTTCAAA at -157 (score 4); TGTAAAGCGCTTGCAT at -58 (score 4.1). Genes: scrA (PEPE_0518): Sucrose-specific PTS system, IIABC component (EC 2.7.1.69).
- lplA1-pdhA-pdhB-pdhC-pdhD. Sites: TTTAAAACATTTTAAA at -107 (score 4); TAGAAAGCGCTTCCAT at -40 (score 4.8). Genes: lplA1 (PEPE_1774): Lipoate-protein ligase A; pdhA (PEPE_1773): Dihydrolipoamide dehydrogenase complex (EC 1.8.1.4), E1 component alpha-subunit; pdhB (PEPE_1772): Dihydrolipoamide dehydrogenase complex (EC 1.8.1.4), E1 component beta-subunit; pdhC (PEPE_1771): Dihydrolipoamide dehydrogenase complex (EC 1.8.1.4), E2 component; pdhD (PEPE_1770): Dihydrolipoamide dehydrogenase complex (EC 1.8.1.4), E3 component.
- lacL-lacM. Site: TTGTAAGCGTTTTATA at -41 (score 4.8). Genes: lacL (PEPE_0205): Beta-galactosidase large subunit (EC 3.2.1.23); lacM (PEPE_0204): Beta-galactosidase small subunit (EC 3.2.1.23).
- lp_0827. Site: TTGTAAGCGTTATCAT at -181 (score 5.1). Genes: lp_0827 (PEPE_0479): Conserved hypothetical protein.
- fruR-fruB-fruA. Site: ATGAAAGTGCTTACAG at -6 (score 4.3). Genes: fruR (PEPE_1166): Fructose utilization transcriptional regulator FruR, DeoR family; fruB (PEPE_1165): 1-phosphofructokinase (EC 2.7.1.56); fruA (PEPE_1164): Fructose-specific PTS system, IIABC component (EC 2.7.1.69).
- ccpA. Site: TTGATAACGTATTCAT at -69 (score 4.6). Genes: ccpA (PEPE_1250): Carbon catabolism global transcriptional regulator CcpA, LacI family.
- dhaK-dhaL-dhaM. Site: TTGTAATCGCTTTCTA at -63 (score 4.8). Genes: dhaK (PEPE_1662): Phosphoenolpyruvate-dihydroxyacetone phosphotransferase (EC 2.7.1.121), dihydroxyacetone binding subunit DhaK; dhaL (PEPE_1661): Phosphoenolpyruvate-dihydroxyacetone phosphotransferase (EC 2.7.1.121), ADP-binding subunit DhaL; dhaM (PEPE_1660): Phosphoenolpyruvate-dihydroxyacetone phosphotransferase (EC 2.7.1.121), subunit DhaM; DHA-specific IIA component.
- lacS. Site: ATGAAAACGGATACAA at -46 (score 4.7). Genes: lacS (PEPE_0512): Lactose and galactose permease.
- ptcA-aguD-aguA1-arcC2-aguA2-LVIS_2205. Site: TTGGAAACGCTTTATT at -83 (score 4.5). Genes: ptcA (PEPE_0189): Putrescine carbamoyltransferase (EC 2.1.3.6); aguD (PEPE_0190): Agmatine:putrescine antiporter; aguA1 (PEPE_0191): Agmatine iminohydrolase (EC 3.5.3.12); arcC2 (PEPE_0192): Carbamate kinase (EC 2.7.2.2); aguA2 (PEPE_0193): Agmatine iminohydrolase (EC 3.5.3.12); LVIS_2205 (PEPE_0194): Transcriptional regulator, RpiR family.
- PEPE_0446. Site: AAAAAAACGCTTTCTG at -77 (score 4.1). Genes: PEPE_0446: Phosphoglucomutase (EC 5.4.2.2).
- lacX. Site: AAGAAAGCCTTTACAT at -76 (score 4.3). Genes: lacX (PEPE_1763): Aldose 1-epimerase.
- arcB-arcC-arcA-arcD. Sites: ATGAAAACGTTTTAAA at -119 (score 5); GTGAAAGCGCTTGCTA at -55 (score 4.5). Genes: arcB (PEPE_1631): Ornithine carbamoyltransferase (EC 2.1.3.3); arcC (PEPE_1630): Carbamate kinase (EC 2.7.2.2); arcA (PEPE_1629): Arginine deiminase (EC 3.5.3.6); arcD (PEPE_1628): Arginine/ornithine antiporter ArcD.
- araE-araB-araD-araA. Site: ATGAATACGCTTTCAA at -48 (score 4.9). Genes: araE (PEPE_0162): Arabinose-proton symporter; araB (PEPE_0163): Ribulokinase (EC 2.7.1.16); araD (PEPE_0164): L-ribulose-5-phosphate 4-epimerase (EC 5.1.3.4); araA (PEPE_0165): L-arabinose isomerase (EC 5.3.1.4).
- bglB-LBA0884. Site: ATGAAAGCGAATTCAA at -34 (score 4.8). Genes: bglB (PEPE_1776): Beta-glucosidase (EC 3.2.1.21); 6-phospho-beta-glucosidase (EC 3.2.1.86); LBA0884 (PEPE_1775): PTS system, IIC component.
- hcaD. Sites: TTATAAGCGTTTTAAT at -81 (score 4.7); TTGTAAGCGGTTCACA at -66 (score 4.1). Genes: hcaD (PEPE_1619): NADH peroxidase (EC 1.11.1.1).
